Caption: Summary of the Mtl (left) and Ara (right) catabolic pathways. The pathways were deduced from our proteomics data, while all the enzymes catalyzing these reactions were detected in our samples. The enzymes that appeared as differential between Mtl and Ara are indicated by their annotation in Rhizobase, with those in red belonging to the MtlDP and those in green to the AraDP. The enzyme indications underlined are present under only one culture condition. PP, pentose-phosphate pathway; CBB, Calvin–Benson–Bassham pathway; THF, tetrahydrofolate; TCA, tricarboxylic-acid cycle.
Paper: Induction by Bradyrhizobium diazoefficiens of Different Pathways for Growth in D-mannitol or L-arabinose Leading to Pronounced Differences in CO2 Fixation, O2 Consumption, and Lateral-Flagellum Production. Carolina Cogo, et al. Front Microbiol. 2018;9:1189. PMC5996035, F1
Pathway figure: Summary of the Mtl (left) and Ara (right) catabolic pathways
